[acyl carrier protein] (Acyl carrier protein, acpP, UniProt P0A6A8)

Organism: Escherichia coli K-12

Reactions it takes part in
Octanoyl-[acyl-carrier protein]  + apoprotein => [acyl carrier protein] + Protein N6-(octanoyl)lysine; catalysed by lipoyl(octanoyl) transferase
LysoPA(18:1(9Z)/0:0) + [acyl carrier protein] => DG(18:1(9Z)/18:1(9Z)/0:0) + [acyl carrier protein]; catalysed by 1-acylglycerol-3-phosphate O-acyltransferase

Function
Carrier of the growing fatty acid chain in fatty acid biosynthesis.